A human gene variant entry

Variations
* mutations; OmimVar: 604212

Networks
* Telomere length regulation (nt06510)

Diseases
* Dyskeratosis congenita (H00507)
* Pulmonary fibrosis and/or bone marrow failure, telomere-related (H02569)

The variant described above: PARN mutation
KEGG variant 5073v1, Homo sapiens
Type: Loss of function
Gene: PARN  poly(A)-specific ribonuclease

References
* Moon DH et al. Poly(A)-specific ribonuclease (PARN) mediates 3'-end maturation of the telomerase RNA component. Nat Genet 47:1482-8 (2015) PMID:26482878
